Reaction: hydrogencarbonate [side 1] + bilirubin IXalpha bis-beta-D-glucuronoside [side 2] + glutathione [side 1] = hydrogencarbonate [side 2] + bilirubin IXalpha bis-beta-D-glucuronoside [side 1] + glutathione [side 2]
Mass and charge balanced. Transport between compartments.

The same reaction in each source database:
- BiGG: Reduced glutathione [extracellular] + Bicarbonate [extracellular] + Bilirubin beta-diglucuronide [cytosol] = Reduced glutathione [cytosol] + Bicarbonate [cytosol] + Bilirubin beta-diglucuronide [extracellular]
- VMH: Bicarbonate [cytosol] + bis(beta-glucosyluronate)bilirubin [extracellular] + Reduced glutathione [cytosol] => Bicarbonate [extracellular] + bis(beta-glucosyluronate)bilirubin [cytosol] + Reduced glutathione [extracellular]

Names: Resistance-Nodulation-Cell Division (RND)
EC numbers: 2.A.60.1.5
Source identifiers: BiGG r2199, VMH r2199
MetaNetX MNXR106096
